# type 4 prepilin peptidase PilD type 4 fimbrial biogenesis protein PilD (pilD, PA4528); also called xcpA

Organism: Pseudomonas aeruginosa PAO1
Location: Cytoplasmic Membrane
General function: type IV pilus biogenesis, signal peptide processing, pilus assembly, N-terminal protein amino acid methylation
Specific function: aspartic-type endopeptidase activity, N-methyltransferase activity